Organism: Escherichia coli K-12 MG1655
Source: RegulonDB 14.5
Location: 4097736-4099494, forward strand
Promoter sequences: the transcription start is the capital letter

Genes in order:
1. rhaS (b3905): DNA-binding transcriptional activator RhaS
2. rhaR (b3906): DNA-binding transcriptional activator RhaR

Transcription units:
- rhaS, rhaR, from promoter rhaSp2 (sigma38), start -25 from rhaS, sequence tacgtggttttccgtcgaaaatttaaggtaagaacctgacctcgtgattactatttcgccGtgttgacgacatcaggaggc; activated by RhaS-L-rhamnose, RhaR-L-rhamnose, CRP-cyclic-AMP. Weak evidence, PMID 21398637, 3316663, 8230210, 8757746, 19854903, 16166533.
- rhaS, rhaR, from promoter rhaSp (sigma70), start -25 from rhaS, sequence tacgtggttttccgtcgaaaatttaaggtaagaacctgacctcgtgattactatttcgccGtgttgacgacatcaggaggc; activated by RhaS-L-rhamnose, CRP-cyclic-AMP, RhaR-L-rhamnose. Weak evidence, PMID 21398637, 3316663, 8230210, 8757746, 19854903, 16166533.

Operon: rhaSR
